Reaction: (17Z)-hexacosenoyl-CoA + NADP(+) = H(+) + NADPH + (2E,17Z)-hexacosadienoyl-CoA
Mass and charge balanced.
Compounds:
- (17Z)-hexacosenoyl-CoA (MNXM1101945; chebi:74134), C47H80N7O17P3S, charge -4, SMILES CCCCCCCC/C=C\CCCCCCCCCCCCCCCC(=O)SCCNC(=O)CCNC(=O)[C@H](O)C(C)(C)COP(=O)([O-])OP(=O)([O-])OC[C@H]1O[C@@H](N2C=NC3=C2N=CN=C3N)[C@H](O)[C@@H]1OP(=O)([O-])[O-]
- NADP(+) (MNXM5; chebi:58349), C21H25N7O17P3, charge -3, SMILES NC(=O)C1=CC=C[N+]([C@@H]2O[C@H](COP(=O)([O-])OP(=O)([O-])OC[C@H]3O[C@@H](N4C=NC5=C4N=CN=C5N)[C@H](OP(=O)([O-])[O-])[C@@H]3O)[C@@H](O)[C@H]2O)=C1
- H(+) (MNXM1; mnx:PROTON), H, charge 1, SMILES [H+]
- NADPH (MNXM738702; chebi:57783), C21H26N7O17P3, charge -4, SMILES NC(=O)C1=CN([C@@H]2O[C@H](COP(=O)([O-])OP(=O)([O-])OC[C@H]3O[C@@H](N4C=NC5=C4N=CN=C5N)[C@H](OP(=O)([O-])[O-])[C@@H]3O)[C@@H](O)[C@H]2O)C=CC1
- (2E,17Z)-hexacosadienoyl-CoA (MNXM744593; chebi:232758), C47H78N7O17P3S, charge -4, SMILES CCCCCCCC/C=C\CCCCCCCCCCCCC/C=C/C(=O)SCCNC(=O)CCNC(=O)[C@H](O)C(C)(C)COP(=O)([O-])OP(=O)([O-])OC[C@H]1O[C@@H](N2C=NC3=C2N=CN=C3N)[C@H](O)[C@@H]1OP(=O)([O-])[O-]

The same reaction in each source database:
- BiGG: Nicotinamide adenine dinucleotide phosphate + 17Z-Hexacosenoyl Coenzyme A = H+ + Nicotinamide adenine dinucleotide phosphate - reduced + Trans,Cis-2,17-Hexacosadienoyl Coenzyme A
- VMH: h + Nicotinamide adenine dinucleotide phosphate - reduced + Trans,Cis-2,17-Hexacosadienoyl Coenzyme A => Nicotinamide adenine dinucleotide phosphate + 17Z-Hexacosenoyl Coenzyme A

Names: Very-Long-Chain Enoyl Coenzyme A Reductase

Source identifiers: BiGG HMR_2338, VMH HMR_2338
MetaNetX MNXR158499
